Target: ERF
Organism: Homo sapiens
Identifier: P50548
Protein name: ETS domain-containing transcription factor ERF

Regulation collected from pathway and interaction resources:
- MAPK1 (Mitogen-activated protein kinase 1) activates (majority of sources) or inhibits ERF [HINT, HPRD, HPRD-phos, PhosphoNetworks, PhosphoPoint, PhosphoSite, SIGNOR, Wang, dbPTM, iPTMnet, phosphoELM; PMID 33961781, 34591642, 10330152, 18212344, 18669648, 19664994, 14729966, 16964243, 7588608, 19690332]
- CCNB1+CDK1 complex inhibits ERF [SIGNOR; PMID 7588608]
- CDK1 (Cyclin-dependent kinase 1) inhibits ERF [SIGNOR; PMID 7588608]
- CSNK1A1 (Casein kinase I isoform alpha) acts on ERF [HPRD, PhosphoPoint, SPIKE; PMID 12062430]
- EPHB2 (Ephrin type-B receptor 2) acts on ERF [HPRD, PhosphoPoint; PMID 10330152]
- Signalling regulators without a cited paper, each activates ERF: DYRK1B, LCK, MAPK8, PRKCD, STK17A [PhosphoNetworks, Wang]
- ERF (ETS domain-containing transcription factor ERF) induces transcription of ERF [NTNU.Curated; PMID 17525531]
- ETV3 (ETS translocation variant 3) represses transcription of ERF [NTNU.Curated; PMID 17525531]
- SMAD3 (SMAD family member 3) induces transcription of ERF [ExTRI, NTNU.Curated; PMID 9765209]
- hsa-miR-204-5p targets the mRNA of ERF [miRecords; PMID 20369013]
- Phosphorylation at Ser161 by MAPK1 [HPRD, KEA, PhosphoNetworks, PhosphoSite, SIGNOR, phosphoELM; PMID 10330152, 18669648]
- Phosphorylation at Ser246 by MAPK1 [HPRD, KEA, PhosphoNetworks, PhosphoSite, SIGNOR, phosphoELM; PMID 10330152, 14729966]
- Phosphorylation at Ser251 by MAPK1 [HPRD, KEA, PhosphoNetworks, PhosphoSite, SIGNOR, phosphoELM; PMID 10330152, 14729966]
- Phosphorylation at Thr526 by MAPK1 [HPRD, KEA, PhosphoNetworks, PhosphoSite, SIGNOR, dbPTM, phosphoELM; PMID 10330152, 18212344, 18669648, 19664994, 14729966, 16964243, 7588608, 19690332]

Intercellular roles and location: intracellular